Delivery of Basic Fibroblast Growth Factor Through an In Situ Forming Smart Hydrogel Activates Autophagy in Schwann Cells and Improves Facial Nerves Generation via the PAK-1 Signaling Pathway
Delivery of Basic Fibroblast Growth Factor Through an In Situ Forming Smart Hydrogel Activates Autophagy in Schwann Cells and Improves Facial Nerves Generation via the PAK-1 Signaling Pathway. Binbin Hu, et al. Front Pharmacol. 2022;13:778680. PMC9011134, F7

Conceptualization. The treatment of injured facial nerve with thermosensitive poloxamer loaded with bFGF. The bFGF was released steadily and continuously at the original site of injury, and bFGF treated the injured facial nerve by activating the PAK1 signaling pathway to promote autophagy and inhibit apoptosis.

Possible Homo sapiens genes, matched automatically to the figure's text: ATG5, PAK1, BCL2, BAX
Possible Mus musculus genes, matched automatically to the figure's text: Atg5, Pak1, Bcl2, Bax
